Organism: Saccharomyces cerevisiae S288C
Source: YMDB

Reactions of these enzymes among the pathway's metabolites:
1. L-Threonine => Acetaldehyde + Glycine; enzyme: Low specificity L-threonine aldolase (GLY1)
2. Glyoxylic acid + L-Alanine => Pyruvic acid + Glycine; enzyme: Alanine--glyoxylate aminotransferase 1 (AGX1)
3. 3-Phosphoglyceric acid + NAD => NADH + hydron + Phosphohydroxypyruvic acid; enzyme: D-3-phosphoglycerate dehydrogenase 2 (SER33), D-3-phosphoglycerate dehydrogenase 1 (SER3)
4. Phosphohydroxypyruvic acid + L-Glutamic acid => Oxoglutaric acid + DL-O-Phosphoserine; enzyme: Phosphoserine aminotransferase (SER1)
5. DL-O-Phosphoserine + water => phosphate + L-Serine; enzyme: Phosphoserine phosphatase (SER2)
6. L-Serine + 5,6,7,8-Tetrahydrofolic acid <=> Glycine + water + 5,10-Methylene-THF; enzyme: Serine hydroxymethyltransferase, mitochondrial (SHM1)
7. 5,10-Methylene-THF + NADP => 5,10-Methenyltetrahydrofolic acid + NADPH; enzyme: C-1-tetrahydrofolate synthase, mitochondrial (MIS1)
8. 5,10-Methenyltetrahydrofolic acid + water => N10-Formyl-THF + hydron; enzyme: C-1-tetrahydrofolate synthase, mitochondrial (MIS1)
9. N10-Formyl-THF + ADP + phosphate => Adenosine triphosphate + Formic acid + Tetrahydrofolic acid; enzyme: C-1-tetrahydrofolate synthase, mitochondrial (MIS1)
10. L-Serine + Tetrahydrofolic acid => Water + Glycine + 5,10-Methylene-THF; enzyme: Serine hydroxymethyltransferase, cytosolic (SHM2), Serine hydroxymethyltransferase, mitochondrial (SHM1)
11. Glycine + Tetrahydrofolic acid => Ammonium + 5,10-Methylene-THF; enzyme: Aminomethyltransferase, mitochondrial (GCV1)
12. Adenosine triphosphate + 5,6,7,8-Tetrahydrofolic acid + Formic acid => N10-Formyl-THF + phosphate + ADP; enzyme: C-1-tetrahydrofolate synthase, mitochondrial (MIS1)
13. NAD + 3-phospho-D-glyceric acid => NADH + Phosphohydroxypyruvic acid + hydron; enzyme: D-3-phosphoglycerate dehydrogenase 2 (SER33), D-3-phosphoglycerate dehydrogenase 1 (SER3)

Proteins:
Serine hydroxymethyltransferase, cytosolic (SHM2, YLR058C, P37291); Serine hydroxymethyltransferase, mitochondrial (SHM1, YBR263W, P37292); Low specificity L-threonine aldolase (GLY1, YEL046C, P37303); Alanine--glyoxylate aminotransferase 1 (AGX1, YFL030W, P43567); D-3-phosphoglycerate dehydrogenase 2 (SER33, YIL074C, P40510); Phosphoserine aminotransferase (SER1, YOR184W, P33330); C-1-tetrahydrofolate synthase, mitochondrial (MIS1, YBR084W, P09440); Aminomethyltransferase, mitochondrial (GCV1, YDR019C, P48015); Phosphoserine phosphatase (SER2, YGR208W, P42941); D-3-phosphoglycerate dehydrogenase 1 (SER3, YER081W, P40054)

Metabolites:
Glycine; Acetaldehyde; Glyoxylic acid; DL-O-Phosphoserine; N10-Formyl-THF; Adenosine triphosphate; NAD; L-Serine; Tetrahydrofolic acid; NADH; Oxoglutaric acid; L-Alanine; Pyruvic acid; 5,10-Methenyltetrahydrofolic acid; L-Threonine; 5,10-Methylene-THF; L-Glutamic acid; 3-Phosphoglyceric acid; Formic acid; Phosphohydroxypyruvic acid; Ammonium; NADPH; NADP; 5,6,7,8-Tetrahydrofolic acid; 10-Formyltetrahydrofolic acid; 3-phospho-D-glyceric acid; (6R)-5,10-methylenetetrahydrofolic acid; hydron; water; phosphate; ADP; 3-Phosphonatooxypyruvate(3-)

Pathway: glycine metabolism (PW002398)